Pindolol
Cavia porcellus, Comparative Toxicogenomics Database, MeSH D010869

Pindolol binds to protein:
- HTR1B (PMID 11888550)
